iECOK1_1307: Transport, Outer Membrane
Organism: Escherichia coli IHE3034
43 reactions and 23 genes.

- 1,4-alpha-D-glucan [extracellular space] => 1,4-alpha-D-glucan [periplasm]. 1,4-alpha-D-glucan transport via diffusion (extracellular to periplasm) irreversible (EC 2.4.1.161), encoded by malB [ECOK1_4522].
- N-Acetylneuraminate [extracellular space] <=> N-Acetylneuraminate [periplasm]. N-acetylneuraminate transport via diffusion (extracellular to periplasm), encoded by ECOK1_4809 or ompF [ECOK1_0996] or ompC [ECOK1_2450].
- Adenosine [extracellular space] <=> Adenosine [periplasm]. Adenosine transport via diffusion (extracellular to periplasm), encoded by tsx [ECOK1_0391].
- Aerobactin minus Fe3 [periplasm] + H+ [periplasm] => Aerobactin minus Fe3 [extracellular space] + H+ [cytosol]. Aerobactin secretion (to extracellular), no gene assigned.
- Aerobactin [extracellular space] + H+ [periplasm] => Aerobactin [periplasm] + H+ [cytosol]. Aerobactin transport via ton system (extracellular), no gene assigned.
- Chloramphenicol [periplasm] + H+ [periplasm] => Chloramphenicol [extracellular space] + H+ [cytosol]. Chloramphenicol transport via TolC system, encoded by acrA [ECOK1_0445] and acrD [ECOK1_2777] and tolC [ECOK1_3463].
- Coprogen [extracellular space] + H+ [periplasm] => Coprogen [periplasm] + H+ [cytosol]. Coprogen transport via ton system (extracellular), encoded by fhuE [ECOK1_1209] and (tonB [ECOK1_1407] and exbD [ECOK1_3422] and exbB [ECOK1_3423]).
- Deoxyadenosine [extracellular space] <=> Deoxyadenosine [periplasm]. Deoxyadenosine transport via diffusion (extracellular to periplasm), encoded by tsx [ECOK1_0391].
- Cu+ [cytosol] + H+ [extracellular space] => Cu+ [extracellular space] + H+ [cytosol]. Copper transport out via proton antiport, encoded by cusC [ECOK1_0581] and cusF [ECOK1_0582] and cusB [ECOK1_0583] and cusA [ECOK1_0584].
- Deoxycytidine [extracellular space] <=> Deoxycytidine [periplasm]. Deoxycytidine transport via diffusion (extracellular to periplasm), encoded by tsx [ECOK1_0391].
- Dodecanoate (n-C12:0) [extracellular space] => Dodecanoate (n-C12:0) [periplasm]. Fatty acid (dodecanoate) transport via facilitated irreversible diffusion (extracellular to periplasm), encoded by ECOK1_2625.
- Deoxyuridine [extracellular space] <=> Deoxyuridine [periplasm]. Deoxyuridine transport via diffusion (extracellular to periplasm), encoded by tsx [ECOK1_0391].
- Ferric 2,3-dihydroxybenzoylserine [extracellular space] + H+ [periplasm] => Ferric 2,3-dihydroxybenzoylserine [periplasm] + H+ [cytosol]. Ferric 2,3-dihydroxybenzoylserine transport via ton system (extracellular), encoded by (fiu [ECOK1_0808] and (tonB [ECOK1_1407] and exbD [ECOK1_3422] and exbB [ECOK1_3423])) or (cirA [ECOK1_2387] and (tonB [ECOK1_1407] and exbD [ECOK1_3422] and exbB [ECOK1_3423])).
- Fe(III)hydroxamate [extracellular space] + H+ [periplasm] => Fe(III)hydroxamate [periplasm] + H+ [cytosol]. Fe(III)hydroxamine transport via ton system (extracellular), encoded by fhuA [ECOK1_0153] and (tonB [ECOK1_1407] and exbD [ECOK1_3422] and exbB [ECOK1_3423]).
- Ferrichrome [extracellular space] + H+ [periplasm] => Ferrichrome [periplasm] + H+ [cytosol]. Ferrichrome transport via ton system (extracellular), encoded by fhuA [ECOK1_0153] and (tonB [ECOK1_1407] and exbD [ECOK1_3422] and exbB [ECOK1_3423]).
- Fe-enterobactin [extracellular space] + H+ [periplasm] => Fe-enterobactin [periplasm] + H+ [cytosol]. Fe-enterobactin transport via ton system (extracellular), encoded by fepA [ECOK1_0594] and (tonB [ECOK1_1407] and exbD [ECOK1_3422] and exbB [ECOK1_3423]).
- Generic ferrioxamine-Fe-III [extracellular space] + H+ [periplasm] => Generic ferrioxamine-Fe-III [periplasm] + H+ [cytosol]. Ferroxamine transport via ton system (extracellular), encoded by fhuA [ECOK1_0153] and (tonB [ECOK1_1407] and exbD [ECOK1_3422] and exbB [ECOK1_3423]).
- Fusidic acid [periplasm] + H+ [periplasm] => Fusidic acid [extracellular space] + H+ [cytosol]. Fusidic acid transport via TolC system, encoded by acrA [ECOK1_0445] and acrD [ECOK1_2777] and tolC [ECOK1_3463].
- D-Glucose [extracellular space] => D-Glucose [periplasm]. Glucose transport via diffusion (extracellular to periplasm), encoded by malB [ECOK1_4522].
- Doxorubicin [periplasm] + H+ [periplasm] => Doxorubicin [extracellular space] + H+ [cytosol]. Doxorubicin transport via TolC system, encoded by acrA [ECOK1_0445] and acrD [ECOK1_2777] and tolC [ECOK1_3463].
- Guanine [extracellular space] <=> Guanine [periplasm]. Guanine transport via diffusion (extracellular to periplasm), encoded by tsx [ECOK1_0391].
- Hexadecanoate (n-C16:0) [extracellular space] => Hexadecanoate (n-C16:0) [periplasm]. Hexadecanoate transport via facilitated irreversible diffusion (extracellular to periplasm), encoded by ECOK1_2625.
- Hexadecenoate (n-C16:1) [extracellular space] => Hexadecenoate (n-C16:1) [periplasm]. Hexadecenoate transport via facilitated irreversible diffusion (extracellular to periplasm), encoded by ECOK1_2625.
- Maltotriose [extracellular space] => Maltotriose [periplasm]. Maltotriose transport via diffusion (extracellular to periplasm) irreversible, encoded by malB [ECOK1_4522].
- Maltotetraose [extracellular space] => Maltotetraose [periplasm]. MaltotetraoseMaltotriose transport via diffusion (extracellular to periplasm) irreversible, encoded by malB [ECOK1_4522].
- Maltose [extracellular space] => Maltose [periplasm]. MaltoseMaltotriose transport via diffusion (extracellular to periplasm) irreversible, encoded by malB [ECOK1_4522].
- Maltohexaose [extracellular space] => Maltohexaose [periplasm]. Maltohexaose transport via diffusion (extracellular to periplasm) irreversible, encoded by malB [ECOK1_4522].
- Maltopentaose [extracellular space] => Maltopentaose [periplasm]. MaltopentaoseMaltotriose transport via diffusion (extracellular to periplasm) irreversible, encoded by malB [ECOK1_4522].
- H+ [periplasm] + Minocycline [periplasm] => H+ [cytosol] + Minocycline [extracellular space]. Minocycline transport via TolC system, encoded by acrA [ECOK1_0445] and acrD [ECOK1_2777] and tolC [ECOK1_3463].
- Myo-Inositol hexakisphosphate [extracellular space] => Myo-Inositol hexakisphosphate [periplasm]. Myo-inositol phosphate transport via diffusion (extracellular to periplasm), no gene assigned.
- Inosine [extracellular space] <=> Inosine [periplasm]. Inosine transport via diffusion (extracellular to periplasm), encoded by tsx [ECOK1_0391].
- Octadecanoate (n-C18:0) [extracellular space] => Octadecanoate (n-C18:0) [periplasm]. Octadecanoate transport via facilitated irreversible diffusion (extracellular to periplasm), encoded by ECOK1_2625.
- Octadecenoate (n-C18:1) [extracellular space] => Octadecenoate (n-C18:1) [periplasm]. Octadecenoate (n-C18:1) transport via facilitated irreversible diffusion (extracellular to periplasm), encoded by ECOK1_2625.
- Protoheme [periplasm] => Protoheme [extracellular space]. Protoheme transport irreversible out via diffusion (periplasm to extracellular), no gene assigned.
- Tetradecanoate (n-C14:0) [extracellular space] => Tetradecanoate (n-C14:0) [periplasm]. Tetradecanoate transport via facilitated irreversible diffusion (extracellular to periplasm), encoded by ECOK1_2625.
- Tetradecenoate (n-C14:1) [extracellular space] => Tetradecenoate (n-C14:1) [periplasm]. Tetradecenoate transport via facilitated irreversible diffusion (extracellular to periplasm), encoded by ECOK1_2625.
- H+ [periplasm] + Tetracycline [periplasm] => H+ [cytosol] + Tetracycline [extracellular space]. Tetracycline transport via TolC system, encoded by acrA [ECOK1_0445] and acrD [ECOK1_2777] and tolC [ECOK1_3463].
- Uridine [extracellular space] <=> Uridine [periplasm]. Uridine transport via diffusion (extracellular to periplasm), encoded by tsx [ECOK1_0391].
- 4-Hydroxyphenylacetate [extracellular space] <=> 4-Hydroxyphenylacetate [periplasm]. 4-hydroxyphenylacetate transport via diffusion (extracellular to periplasm), encoded by phoE [ECOK1_0264] or ompF [ECOK1_0996] or ompN [ECOK1_1562] or ompC [ECOK1_2450].
- Novobiocin [extracellular space] <=> Novobiocin [periplasm]. Novobiocin transport via diffusion (extracellular to periplasm), spontaneous (no gene).
- H+ [periplasm] + Novobiocin [periplasm] => H+ [cytosol] + Novobiocin [extracellular space]. Novobiocin transport via TolC system, encoded by acrA [ECOK1_0445] and acrD [ECOK1_2777] and tolC [ECOK1_3463].
- Rifampin [extracellular space] <=> Rifampin [periplasm]. Rifampin transport via diffusion (extracellular to periplasm), spontaneous (no gene).
- H+ [periplasm] + Rifampin [periplasm] => H+ [cytosol] + Rifampin [extracellular space]. Rifampin transport via TolC system, encoded by acrA [ECOK1_0445] and acrD [ECOK1_2777] and tolC [ECOK1_3463].